Curated chemical-gene interactions, Comparative Toxicogenomics Database
Organism: Rattus norvegicus

The compound results in decreased activity of protein:
- Mcpt1 (PMID 12499574)

Compound: (2-(5-amino-2-(4-fluorophenyl)-1,6-dihydro-6-oxo-1-pyrimidinyl)-N-(1-((5-methoxycarbonyl-2-benzoxazolyl)carbonyl)-2-phenylethyl)acetamide) (MeSH C477861)
